flagellar protein FliO/FliZ
KEGG ortholog K02418
Symbol: fliO, fliZ

[Pathways]
  Flagellar assembly (map02040)

[Functional classification]
  KEGG Orthology (KO) > Brite Hierarchies > Protein families: signaling and cellular processes > Secretion system
  KEGG Orthology (KO) > Brite Hierarchies > Protein families: signaling and cellular processes > Bacterial motility proteins
  Secretion system > Type III secretion system > Flagellar export apparatus
  Bacterial motility proteins > Flagellar system > Flagellar assembly proteins > Type-III secretion

[Genes in model organisms]
  Escherichia coli K-12 MG1655: fliO
  Bacillus subtilis subsp. subtilis 168: fliZ
  Pseudomonas aeruginosa PAO1: fliO

[Cross-references]
  COG: COG3190
  TC: 3.A.6.2

[References]
  Ohnishi K et al. The FliO, FliP, FliQ, and FliR proteins of Salmonella typhimurium: putative components for flagellar assembly. J Bacteriol 179:6092-9 (1997) PMID:9324257
